# The Quinoline Thiourea-based Zinc Ionophore (QT-ZnI) Family (TC 2.B.112)

Transporter Classification Database family. Class 2: Electrochemical Potential-driven Transporters; subclass 2.B: Nonribosomally synthesized porters.

The Quinoline Thiourea-based Zinc Ionophore (QT-ZnI) Family Perturbation of ion homeostasis is a potential therapeutic strategy to fight against antibacterial resistance and other channelopathies. Dey et al. 2023 reported the development of 8-aminoquinoline (QN) derivatives and their transmembrane Zn2+ transport activities. Potent QN-based Zn2+ transporters exhibit antibacterial properties against Gram-positive bacteria with reduced hemolytic activity and cytotoxicity to mammalian cells. They showed in vivo efficacy against Staphylococcus aureus, prevented bacterial resistance, and restored susceptibility of gentamicin and methicillin-resistant S. aureus to commercially available beta-lactams and other antibiotics that had lost their activity against the drug-resistant bacterial strain (Dey et al. 2023). Several QN derivatives were tested for Zn2+ transport activity, and several proved effective. The mechanism may involve Zn2+:H+ antiport.